SAR1B: pathway-derived functional interactions
Reactome functional interaction network. Organism: Homo sapiens.

SAR1B acts on [activation] APOA1, APOA2, APOA4, APOB.
SAR1B acts on and is acted on by [catalysis, same complex, shared input] SEC13, SEC23A, SEC24A, SEC24B, SEC24C, SEC24D, SEC31A.
SAR1B acts on and is inhibited (-) by [catalysis, inhibition, same complex, shared input] B2M, HLA-A, HLA-B, HLA-C, HLA-E, HLA-F, HLA-G, HLA-H.
SAR1B is acted on by [catalysis] PREB.
SAR1B is functionally linked, without direction, to [same complex, shared input] AREG, CD59, CD74, CNIH1, CNIH2, CNIH3, COL7A1, CTSC, CTSZ, F5, F8, FOLR1, GOSR2, GRIA1, HLA-DPA1, HLA-DPB1, HLA-DQA1, HLA-DQA2, HLA-DQB1, HLA-DQB2, HLA-DRA, HLA-DRB1, HLA-DRB3, HLA-DRB4, HLA-DRB5, LMAN1, MCFD2, SCAP, SEC16A, SEC16B, SEC22B, SEC23IP, SERPINA1, SREBF1, SREBF2, STX5, TFG, TGFA, TMED10, TMED2.
SAR1B is inhibited by (-) [inhibition] ATG14, BECN1, PIK3C3, PIK3R4.